Glycolysis in Rhodopseudomonas palustris (strain BisB5)

Class: Carbohydrate degradation

Sub-pathway: pyruvate from D-glyceraldehyde 3-phosphate
Step 4 of 5: Enolase, gene eno (RPD_2816), UniProt Q136E5, EC 4.2.1.11
  (2R)-2-phosphoglycerate = phosphoenolpyruvate + H2O [RHEA:10164]
  Cofactors: Mg(2+)
  Location: Cytoplasm. Secreted. Cell surface
  Evidence for the pathway: by sequence model
